ydaO-yuaA regulon
Corynebacterium glutamicum ATCC 13032, RegPrecise 3

Biological process: Cell wall metabolism
Regulator family: RF00379
Regulog: ydaO-yuaA - Corynebacteriaceae
Regulator type: RNA regulatory element
Size: 2 genes in 2 operons
Method: comparative genomics reconstruction; positions are relative to the first gene's start codon

Regulated operons:
- rpfA. Element: GCATTCATGTGGGCC... at -176 (score 69.9). Genes: rpfA (cg0936): Resuscitation-promoting factor RpfA.
- COG0791. Element: AAACAAATAGACGCT... at -202 (score 59.4). Genes: COG0791 (cg2402): Cell wall-associated hydrolase, COG0791.
